Signalling family: INSULIN signalling
Organism: Homo sapiens
Source: CellChatDB v2

Ligand -> receptor pairs (+ joins subunits):
INS -> INSR (secreted signaling; KEGG: hsa04911; PMID 24633815)

Soluble agonists: GPC4
Co-inhibitory receptors: ENPP1, PTPRF
Ligand-side genes: INS (Insulin)
Receptor genes: INSR (Insulin receptor)